MNXR167269: reaction in the MetaNetX namespace

Reaction: tetracosanoyl-CoA (MNXM1104012) + sphing-4-enine (MNXM1364421) = N-tetracosanoyl-sphing-4-enine (MNXM1369607) + H(+) (MNXM1) + CoA (MNXM727276)
Mass and charge balanced.

The same reaction in each source database:
- Rhea 37115: tetracosanoyl-CoA + sphing-4-enine = N-tetracosanoyl-sphing-4-enine + CoA + H(+)
